Organism: Homo sapiens
Source: HGNC, mainclass

Members (3):
1. RAMP1, RAMP2, RAMP3

Category: Receptor (G protein-coupled) activity modifying proteins